OST1 (SGD:S000003539)
GO-CAM causal activity model. Organism: Saccharomyces cerevisiae S288C.

Annotated activities:
- OST1 acts in protein N-linked glycosylation [direct assay: PMID 9015380, PMID 9988747]
Other statements:
- OST1 (located in endoplasmic reticulum) [high throughput direct assay: PMID 26928762]
- OST1 (part of oligosaccharyltransferase complex) [direct assay: PMID 10358084]